# HSF1 (heat shock transcription factor 1)

Organism: Homo sapiens
Source: PhosphoSitePlus regulatory sites

Modified sites with a known effect (26):
- K80 acetylation: LNMYGFRkVVHIEQG | domain HSF_DNA-bind | function: protein degradation; molecular association, regulation; ubiquitination; intracellular localization | process: apoptosis, induced; transcription, inhibited | other binding: DNA (disrupted) | PMID 19229036; 26503960; 28547133
- K118 acetylation: LLENIKRkVTSVSTL | domain HSF_DNA-bind | function: activity, inhibited | process: transcription, inhibited | PMID 24581496
- T120 phosphorylation: ENIKRKVtSVSTLKS | function: protein stabilization; molecular association, regulation; protein conformation | process: carcinogenesis, induced; autophagy, induced; cell motility, induced; cell growth, induced; transcription, induced | protein binding: FBXW7 (disrupted) | other binding: DNA (induced) | note: promotes carboplatin-induced autophagy; induces proteostasis;  binds to PDL-1, HSP70 and HSP40 promoters | PMID 31409638
- S121 phosphorylation: NIKRKVTsVSTLKSE | function: molecular association, regulation; intracellular localization; activity, inhibited | protein binding: HSP90A (induced); ZAP (disrupted) | PMID 16278218; 25425574; 29661921
- T142 phosphorylation: DSVTKLLtDVQLMKG | function: activity, induced; molecular association, regulation | process: transcription, altered | protein binding: HSF1 (induced) | PMID 12659875; 35080342
- K208 acetylation: RILGVKRkIPLMLND | function: protein stabilization; protein conformation | PMID 24581496
- S216 phosphorylation: IPLMLNDsGSAHSMP | function: protein degradation; molecular association, regulation; ubiquitination; intracellular localization | process: cell cycle regulation | protein binding: CDC20 (induced) | note: binding between HSF1 and Cdc20 increases in p53 -/- cells;  interaction of Cdc20 with HSF1 weakenes its interaction with Mad2 in the three-protein complex | PMID 18794143; 19934326
- S230 phosphorylation: PKYSRQFsLEHVHGS | function: activity, induced; molecular association, regulation; intracellular localization; activity, inhibited | process: carcinogenesis, induced; cell growth, induced; apoptosis, induced; transcription, induced; transcription, inhibited | protein binding: CDK9 (induced) | other binding: DNA (induced) | PMID 23587601; 25380824; 25963659; 26361762; 33177089; 35080342
- S292 phosphorylation: DERPLSSsPLVRVKE | domain Vert_HS_TF | process: transcription, inhibited | note: under non-stressed conditions, upon heat shock S to A mutant showed 60% higher luciferase activity | PMID 25963659
- K298 acetylation: SSPLVRVkEEPPSPP | domain Vert_HS_TF | function: protein stabilization; protein conformation | PMID 24581496
- K298 sumoylation: SSPLVRVkEEPPSPP | domain Vert_HS_TF | function: sumoylation; molecular association, regulation; intracellular localization | process: transcription, inhibited | other binding: DNA (induced) | PMID 11514557; 16371476; 19597476
- S303 phosphorylation: RVKEEPPsPPQSPRV | domain Vert_HS_TF | function: sumoylation; molecular association, regulation; intracellular localization; protein processing; activity, inhibited | process: transcription, inhibited; transcription, altered | protein binding: 14-3-3 epsilon (induced); SUMO1 (induced) | PMID 12665592; 12917326; 16371476; 25963659; 33493517; 8940068
- S307 phosphorylation: EPPSPPQsPRVEEAS | domain Vert_HS_TF | function: protein degradation; sumoylation; molecular association, regulation; intracellular localization; activity, inhibited; phosphorylation | process: transcription, induced; transcription, inhibited | protein binding: 14-3-3 epsilon (induced) | PMID 12646186; 12917326; 16624816; 25679764; 25963659; 33493517; 8940068; 9535852
- S314 phosphorylation: SPRVEEAsPGRPSSV | domain Vert_HS_TF | process: transcription, inhibited | note: under non-stressed conditions, upon heat shock S to A mutant showed 60% higher luciferase activity | PMID 25963659
- S319 phosphorylation: EASPGRPsSVDTLLS | domain Vert_HS_TF | process: transcription, inhibited | note: under non-stressed conditions, upon heat shock S to A mutant showed 60% higher luciferase activity | PMID 25963659
- S320 phosphorylation: ASPGRPSsVDTLLSP | domain Vert_HS_TF | function: activity, induced; protein stabilization; molecular association, regulation; intracellular localization | process: carcinogenesis, induced; apoptosis, inhibited; transcription, induced; transcription, inhibited | protein binding: p300 (induced) | PMID 21085490; 22216146; 25963659; 31516744; 33268814
- T323 phosphorylation: GRPSSVDtLLSPTAL | domain Vert_HS_TF | process: transcription, inhibited | note: under non-stressed conditions, upon heat shock S to A mutant showed 60% higher luciferase activity | PMID 25963659
- S326 phosphorylation: SSVDTLLsPTALIDS | domain Vert_HS_TF | function: activity, induced; molecular association, regulation; protein stabilization; intracellular localization; protein conformation; enzymatic activity, induced; phosphorylation | process: cell cycle regulation; carcinogenesis, induced; carcinogenesis, altered; cell motility, induced; transcription, induced; signaling pathway regulation; transcription, altered; translation, altered; cell differentiation, induced; cell growth, induced; apoptosis, inhibited; cytoskeletal reorganization; translation, induced; transcription, inhibited | protein binding: CDK9 (induced); GTF2B (induced); PIN1 (induced); SGOL2 (induced) | other binding: RNA (induced) | PMID 15760475; 22496356; 22768106; 24126052; 24469056; 24516381; 24746225; 24954509; 25679764; 25752395; 25963659; 26010766; 27354066; 27791982; 28415561; 28618124; 29088759; 30138434; 31614463; 31657478; 32959058; 33268814; 33407730; 33461973; 34922589; 35080342; 35201262; 35959699
- S338 phosphorylation: IDSILREsEPAPASV | domain Vert_HS_TF | process: transcription, inhibited | note: under non-stressed conditions, upon heat shock S to A mutant showed 60% higher luciferase activity | PMID 25963659
- S344 phosphorylation: ESEPAPAsVTALTDA | domain Vert_HS_TF | process: transcription, inhibited | note: under non-stressed conditions, upon heat shock S to A mutant showed 60% higher luciferase activity | PMID 25963659
- S363 phosphorylation: DTEGRPPsPPPTSTP | domain Vert_HS_TF | process: transcription, inhibited | note: under non-stressed conditions, upon heat shock S to A mutant showed 60% higher luciferase activity | PMID 25963659
- T367 phosphorylation: RPPSPPPtSTPEKCL | domain Vert_HS_TF | process: transcription, inhibited | note: under non-stressed conditions, upon heat shock S to A mutant showed 60% higher luciferase activity | PMID 25963659
- S368 phosphorylation: PPSPPPTsTPEKCLS | domain Vert_HS_TF | process: transcription, inhibited | note: under non-stressed conditions, upon heat shock S to A mutant showed 60% higher luciferase activity | PMID 25963659
- T369 phosphorylation: PSPPPTStPEKCLSV | domain Vert_HS_TF | process: transcription, inhibited | note: under non-stressed conditions, upon heat shock S to A mutant showed 60% higher luciferase activity | PMID 25963659
- S419 phosphorylation: SALLDLFsPSVTVPD | domain Vert_HS_TF | process: carcinogenesis, induced; cell growth, induced | PMID 35906200
- T527 phosphorylation: PPKAKDPtVS_____ | domain Vert_HS_TF | function: activity, induced; molecular association, regulation | process: transcription, induced | protein binding: CDK9 (induced); GTF2B (induced) | PMID 35080342

Protein type: DNA-binding; Transcription factor
UniProt: Q00613
